Caption: Schematic diagram for MEK1-dependent and independent ERK activation. A. In the presence of MEK1and MEK2, TLR4 engagement activates RTKs as well as RAS GTPase. This leads to activation of the RAF pathway upstream to MEK1/2, utilizing predominantly MEK1 to subsequently phosphorylate ERK1/2. B. In the absence of MEK1, ERK activation requires two signals. TLR4 (LPS) and RAR (RA) engagement may lead to co-activation (stronger signal) of the classical pathway through RTKs, RAS GTPase-RAF-MEK2 to activate ERK1/2. Alternatively, ERK can be activated directly by PKCζ. C. Co-activation of the TLR4 and IL-10 receptor (IL10R) leads to the activation of the classical RTKs, RAS GTPase-RAF pathways with subsequent activation of MEK2, followed by phosphorylation of ERK1/2. Alternatively, co-stimulation of TLR4 and IL10R may activate PI3K and/or PKC followed by activation of ERK in the absence of MEK1 either through MEK2 or through the activation of unknown kinases. Engagement of IL-10 to its receptor activates the JAK-STAT pathway, predominantly STAT3 with positive feedback on IL-10 production. Similarly, activation of ERK parallels a decrease in STAT4 phosphorylation but an increase in STAT3 phosphorylation resulting in decreased IL-12 promoter activity.
Paper: Role of MEK1 in TLR4 Mediated Signaling. Christian Bauerfeld, et al. J Cell Signal. 2017 Mar;2(1):135. PMC5553978, Figure 1
Pathway figure: Schematic diagram for MEK1-dependent and independent ERK activation
